Organism: Caenorhabditis elegans

Receptors in cell-cell communication lists:
daf-2 (Insulin-like receptor): listed by Armingol 2022; Insulin signaling; secreted; ILP to IGFR; literature supported

Ligand: ins-18